# RAF1
Organism: Homo sapiens
Identifier: P04049
Protein name: RAF proto-oncogene serine/threonine-protein kinase

Regulation collected from pathway and interaction resources:
- HRAS (GTPase HRas) activates RAF1 [BioGRID, CancerCellMap, DIP, DOMINO, HINT, HPRD, InnateDB, IntAct, KEGG, KEGG-MEDICUS, Lit-BM-17, NCI-PID, NetPath, SIGNOR, SPIKE, Wang; PMID 10887184, 16803888, 16916524, 25684575, 7969158, 12173045, 7523381, 18073111, 20080631, 20133694, 24929361, 9261098, 18273062, 19222999, 10369681, 10545207, 10783161, 10922060, 11733498, 12379659, 12391160, 12620389, 14654780, 14724584, 15031288, 15688026, 15705808, 16041367, 16214894, 16573649, 19063885, 19696784, 20178605, 20361980, 22169110, 22605333, 30481304, 30639242, 32086379, 34356620, 34591612, 34591642, 7862125, 8332187, 8332195, 8530446, 8628317, 8670882, 9144171, 9150145, 9154803, 9523700, 16301319, 7730360, 8035810, 8911690, 9099670, 10882715, 15664191, 26721396, 11313862, 19914712, 10205168, 10531446, 11032808, 11134016, 11136732, 11948414, 12750173, 12917261, 12932319, 1386920, 16093354, 1639773, 1708096, 17569879, 18775988, 19541618, 19595761, 1990291, 19933846, 1996324, 7760835, 8180183, 8340422, 8503013, 8601312, 8805624, 9665134, 21779497, 9020159, 17145710, 18988627, 21071413, 23180781, 23331499]
- KRAS (GTPase KRas) activates RAF1 [BioGRID, DIP, HINT, HPRD, InnateDB, IntAct, KEGG-MEDICUS, Lit-BM-17, NCI-PID, NetPath, SIGNOR, SPIKE, SignaLink3, Wang; PMID 19029954, 8307946, 20080631, 10783161, 25852190, 32414921, 32591521, 33608534, 34526658, 37268708, 38354232, 9446616, 20802526, 31980649, 10882715, 10958680, 16041367, 16093354, 23153539, 26721396, 9516156, 10205168, 10531446, 11134016, 11136732, 12750173, 12917261, 12932319, 1386920, 1639773, 1708096, 18775988, 19541618, 19595761, 1990291, 19933846, 1996324, 7760835, 8180183, 8332195, 8340422, 8503013, 8601312, 8805624, 9665134, 16293107, 21071413, 23331499]
- NRAS (GTPase NRas) activates RAF1 [BioGRID, CA1, Cui2007, DIP, HINT, HPRD, HuRI, IntAct, KEGG, KEGG-MEDICUS, NCI-PID, SIGNOR, SignaLink3, Wang; PMID 7766599, 7811320, 8636091, 9001246, 9867809, 18641128, 20080631, 21478863, 8876196, 15705808, 34591642, 9488663, 32296183, 10205168, 10531446, 11134016, 11136732, 12750173, 12917261, 12932319, 1386920, 16093354, 1639773, 1708096, 18775988, 19541618, 19595761, 1990291, 19933846, 1996324, 7760835, 8180183, 8332195, 8340422, 8503013, 8601312, 8805624, 9665134, 21779497, 10882715, 18988627, 21071413, 23331499, 9525741]
- PAK1 (Serine/threonine-protein kinase PAK 1) activates RAF1 [CA1, Cui2007, HINT, HPRD, HPRD-phos, InnateDB, KEGG, KEGG-MEDICUS, Kinexus, NCI-PID, PhosphoNetworks, PhosphoPoint, PhosphoSite, REACH, RLIMS-P, Reactome, SIGNOR, SPIKE, SignaLink3, Sparser, Wang, dbPTM, iPTMnet, phosphoELM; PMID 9823899, 11733498, 17097642, 10205168, 12551923, 9234708, 10801448, 11376654, 12719581, 15664191, 15849194, 11897507, 12952546, 12952943, 16129686, 18465753, 18639460, 18775988, 19165420, 19421139, 22096607, 22105362, 23162742, 23506953, 23576562, 24505617, 24529727, 24924700, 25472536, 25725287, 25733387, 25843685, 26257058, 26333361, 28007610, 30197477, 32456244, 32863957, 33093441, 33796531, 11948406, 23331499, 21917714]
- YWHAZ (14-3-3 protein zeta/delta) activates (majority of sources) or inhibits RAF1 [BioGRID, DIP, HINT, HPRD, IntAct, KEGG-MEDICUS, LMPID, Lit-BM-17, NCI-PID, SPIKE, Wang; PMID 10611249, 9261098, 7935795, 10887173, 12861023, 14688280, 16306228, 19049963, 20052757, 20679480, 22222486, 22922483, 23808890, 25852190, 32707033, 35271311, 36931259, 37045861, 7559537, 7628630, 7939632, 8085158, 8601312, 9153224, 9632690, 12360521, 11697890, 10620507, 15664191, 16041367, 16093354, 17979178, 11134016, 18775988, 19595761, 1990291, 8180183, 8332195, 8503013, 9665134, 17145710]
- MAP2K1 (Dual specificity mitogen-activated protein kinase kinase 1) activates RAF1 [CancerCellMap, DIP, HINT, HPRD, IntAct, KEGG, Lit-BM-17, NetPath, PhosphoPoint, PhosphoSite, SIGNOR, SPIKE, Sparser, Wang, iPTMnet, phosphoELM; PMID 9677429, 1326789, 17724343, 23934108, 10757792, 14724641, 15485920, 15866172, 16093354, 18556463, 19197339, 20212043, 21336309, 24746704, 25155755, 26496610, 27703006, 32707033, 34407391, 35271311, 38331211, 7527398, 8248196, 8413257, 8621729, 9311917, 9733801, 11604401, 7731720, 8157000, 8394352, 17979178, 10958680, 19058874, 10677502, 23360980]
- MAPK1 (Mitogen-activated protein kinase 1) activates (majority of sources) or inhibits RAF1 [ACSN, HINT, HPRD, HPRD-phos, InnateDB, NCI-PID, PhosphoPoint, PhosphoSite, Reactome, SIGNOR, Wang, dbPTM, iPTMnet, phosphoELM; PMID 18775330, 8226933, 8388392, 9604935, 15664191, 15849194, 16093354, 19058874, 18669648, 18691976, 18767875, 19651622, 20068231, 11409918, 17081983, 14654779, 16407412, 19541618, 19933846, 9922370, 18988627, 23180781, 23331499, 10801873, 19690332, 21917714, 8349614]
- KSR1 (Kinase suppressor of Ras 1) activates RAF1 [HINT, HPRD, KEGG, NCI-PID, PhosphoPoint, PhosphoSite, SIGNOR, SPIKE, SignaLink3, Wang, iPTMnet, phosphoELM; PMID 11741534, 24929361, 37045861, 15520859, 11134016, 7477354, 9094715, 10205168, 12932319, 16093354, 18775988, 19541618, 19595761, 1990291, 19933846, 7760835, 8180183, 8332195, 8503013, 8601312, 9665134, 29433126, 19766101, 11478855, 23331499]
- AKT1 (RAC-alpha serine/threonine-protein kinase) inhibits (majority of sources) or activates RAF1 [CA1, CancerCellMap, Cui2007, ELM, HINT, HPRD, HPRD-phos, InnateDB, IntAct, Lit-BM-17, NCI-PID, NetworKIN, PhosphoPoint, PhosphoSite, REACH, SIGNOR, SPIKE, Sparser, Wang, iPTMnet, phosphoELM; PMID 10576742, 19058874, 12087097, 19197339, 11971957, 11997508, 18669648, 18691976, 18767875, 20068231, 20230923, 25241761, 35512704, 12801936, 17570479, 10576741, 12048182, 16854453, 20688159, 21745501, 31180221, 22798428, 10618391, 16189514]
- RAF1 (RAF proto-oncogene serine/threonine-protein kinase) activates RAF1 [DIP, HINT, HPRD, HPRD-phos, InnateDB, IntAct, Kinexus, NetPath, PhosphoSite, SIGNOR, dbPTM, iPTMnet; PMID 20130576, 15925322, 22169110, 22510884, 38331211, 38354232, 11971957, 19007248, 19651622, 20068231, 20166139, 9091312, 9710607, 16093354, 8349614, 15664191, 10677502, 15630138, 1639773, 1971006, 9516156, 9677429, 23680146, 19595761]
- YWHAB (14-3-3 protein beta/alpha) inhibits RAF1 [BioGRID, DIP, HINT, HPRD, IntAct, KEGG-MEDICUS, LMPID, Lit-BM-17, SPIKE, Wang; PMID 12360521, 7935795, 10848612, 12620389, 24255178, 25852190, 32707033, 33961781, 35271311, 36931259, 37045861, 7644510, 7882972, 8085158, 8702721, 11697890, 19595761, 20679480, 8601312, 10620507, 16041367, 16093354, 16189514]
- SRC (Proto-oncogene tyrosine-protein kinase Src) activates RAF1 [BEL-Large-Corpus, HPRD, HPRD-phos, KEGG, KEGG-MEDICUS, Kinexus, PhosphoPoint, PhosphoSite, REACH, RLIMS-P, Reactome, SIGNOR, SPIKE, Sparser, dbPTM, iPTMnet, phosphoELM; PMID 17097642, 10205168, 7517401, 8876196, 15258589, 15710605, 11134016, 28846113, 7692235, 9689060, 10998357, 11376654, 12551923, 12952943, 16170185, 16630891, 22592532, 25794709, 26251594, 29063113, 16189514]
- PRKACA (cAMP-dependent protein kinase catalytic subunit alpha) activates (majority of sources) or inhibits RAF1 [CA1, Cui2007, HPRD, HPRD-phos, KEGG, Kinexus, PhosphoPoint, PhosphoSite, SIGNOR, SignaLink3, Wang, iPTMnet, phosphoELM; PMID 10862777, 7935389, 9001246, 10576742, 11971957, 11997508, 18669648, 18691976, 18767875, 19007248, 19651622, 20068231, 20166139, 20230923, 9091312, 9710607, 12801936, 15664191, 23331499, 9922370]
- HSP90AA1 (Heat shock protein HSP 90-alpha) activates RAF1 [BioGRID, HINT, HPRD, IntAct, Lit-BM-17, SPIKE; PMID 16504566, 17409432, 8408024, 8962087, 15618521, 32707033, 37045861, 16093354, 25036637, 16330544, 17699868, 19011619, 20039095, 20159553, 22939624, 23118896, 24462205, 18266962, 16189514]
- YWHAQ (14-3-3 protein theta) inhibits RAF1 [HINT, InnateDB, IntAct, KEGG-MEDICUS, LMPID, SPIKE, Wang; PMID 10757792, 14688280, 16041367, 17353931, 25852190, 32707033, 33961781, 35271311, 36931259, 37045861, 7479742, 7760835, 8663231, 11697890, 20679480, 8601312, 17145710]
- BRAF (Serine/threonine-protein kinase B-raf) acts on RAF1 [DIP, HINT, HPRD, InnateDB, IntAct, NetPath, PhosphoPoint, REACH, Reactome, Wang; PMID 20130576, 23934108, 26466569, 15035987, 16364920, 16803888, 20141835, 22169110, 22510884, 23680146, 25155755, 33961781, 37045861, 11325826, 35512704, 1971006]
- PAK3 (Serine/threonine-protein kinase PAK 3) activates RAF1 [ACSN, HPRD, HPRD-phos, Kinexus, PhosphoPoint, PhosphoSite, REACH, RLIMS-P, Reactome, SIGNOR, Sparser, Wang, iPTMnet, phosphoELM; PMID 10712905, 9069260, 9823899, 10205168, 11733498, 9234708, 10801448, 11376654, 12551923, 12719581, 15664191, 11897507, 14575865, 19465939, 22592532, 28225038]
- YWHAE (14-3-3 protein epsilon) inhibits RAF1 [HINT, HPRD, IntAct, KEGG-MEDICUS, Lit-BM-17, SPIKE, Wang; PMID 25852190, 32707033, 35271311, 36931259, 37045861, 7644510, 15459208, 8702721, 11697890, 16041367, 16093354, 17979178, 19608861, 16189514]
- MAP2K2 (Dual specificity mitogen-activated protein kinase kinase 2) acts on RAF1 [HINT, HPRD, IntAct, KEGG, Lit-BM-17, PhosphoPoint, SPIKE; PMID 11909642, 14724641, 16364241, 24746704, 32707033, 35271311, 8157000, 8393135, 9671314, 9808624, 21988832, 19058874, 16189514]
- YWHAH (14-3-3 protein eta) inhibits RAF1 [CA1, Cui2007, HINT, HPRD, IntAct, KEGG-MEDICUS, LMPID, Wang; PMID 12801936, 25852190, 26496610, 32707033, 33961781, 35271311, 36931259, 37045861, 8702721, 11697890, 17979178, 20679480, 8601312]
- PRKCA (Protein kinase C alpha type) activates (majority of sources) or inhibits RAF1 [CA1, Cui2007, HPRD, HPRD-phos, KEGG, KEGG-MEDICUS, Kinexus, NCI-PID, PhosphoPoint, PhosphoSite, SIGNOR, SPIKE, SignaLink3, Wang, iPTMnet, phosphoELM; PMID 1437148, 7935389, 9447975, 8321321, 15664191, 93309588, 12551925, 12917261, 1386920, 8288587, 23331499, 9922370]
- YWHAG (14-3-3 protein gamma) inhibits RAF1 [BioGRID, HINT, HPRD, InnateDB, IntAct, KEGG-MEDICUS, SPIKE, Wang; PMID 10433554, 15664191, 17353931, 25852190, 32707033, 33961781, 35271311, 36931259, 37045861, 8702721, 11697890, 16189514]
- PEBP1 (Phosphatidylethanolamine-binding protein 1) inhibits (majority of sources) or activates RAF1 [AlzPathway, BioGRID, CancerCellMap, HINT, HPRD, InnateDB, IntAct, Lit-BM-17, NetPath, REACH, SIGNOR, SPIKE, SignaLink3; PMID 17706925, 15886202, 10757792, 17097642, 21831839, 11585904, 14654844, 23416466, 10490027, 16189514, 23331499]
- MAPK3 (Mitogen-activated protein kinase 3) activates (majority of sources) or inhibits RAF1 [HPRD, Kinexus, NCI-PID, PhosphoPoint, PhosphoSite, Reactome, SIGNOR, SignaLink3, Wang, iPTMnet, phosphoELM; PMID 9446616, 15664191, 18691976, 14654779, 16407412, 19541618, 19933846, 9922370, 18988627, 23331499]
- PRKAA1 (5'-AMP-activated protein kinase catalytic subunit alpha-1) inhibits (majority of sources) or activates RAF1 [HPRD, HPRD-phos, PhosphoPoint, PhosphoSite, SIGNOR, Wang, iPTMnet, phosphoELM; PMID 11971957, 19007248, 19651622, 20068231, 20166139, 9091312, 9710607, 10576742, 11997508, 12801936]
- RAP1A (Ras-related protein Rap-1A) inhibits (majority of sources) or activates RAF1 [BioGRID, CA1, HINT, HPRD, IntAct, KEGG, Lit-BM-17, SPIKE; PMID 7791872, 9867809, 12446733, 12873387, 10454553, 20361980, 7862125, 8756332, 9115221, 16189514]
- PAK2 (Serine/threonine-protein kinase PAK 2) activates RAF1 [HINT, HPRD, Lit-BM-17, REACH, RLIMS-P, Reactome, SPIKE, SignaLink3, Sparser, Wang; PMID 15886202, 16837009, 11316611, 22880011, 25725287, 17145710, 10712905, 23331499]
- RRAS (Ras-related protein R-Ras) activates RAF1 [HINT, KEGG, Lit-BM-17, SPIKE, Wang; PMID 10848612, 8002932, 19805522, 7730360, 8035810, 8530446, 8911690, 9099670]
- SHOC2 (Leucine-rich repeat protein SHOC-2) acts on RAF1 [ACSN, CancerCellMap, HINT, HPRD, InnateDB, KEGG; PMID 11023813, 11226259, 17496910, 19289794, 19541618, 19565474, 10783161, 16301319]
- ATF2 (Cyclic AMP-dependent transcription factor ATF-2) acts on RAF1 [ACSN, REACH; PMID 11274345, 12738796, 17439715, 18039929, 20506250, 8545107, 20562914]
- PPP2CA (Serine/threonine-protein phosphatase 2A catalytic subunit alpha isoform) activates RAF1 [ACSN, DEPOD, SIGNOR, Wang; PMID 10995457, 16680151, 18039929, 18042541, 18588945, 7604263, 16239230]
- PPP2CB (Serine/threonine-protein phosphatase 2A catalytic subunit beta isoform) acts on RAF1 [ACSN, DEPOD, Kinexus; PMID 10995457, 16680151, 18039929, 18042541, 18588945, 7604263, 15664191]
- BCL2 (Apoptosis regulator Bcl-2) acts on RAF1 [ACSN, BioGRID, HINT, HPRD, InnateDB, Lit-BM-17; PMID 12040186, 8929532, 12488548, 15849194, 8910675, 9194558]
- CNKSR1 (Connector enhancer of kinase suppressor of ras 1) activates RAF1 [CA1, Cui2007, HINT, HPRD, Kinexus, SIGNOR, SPIKE, SignaLink3, Wang; PMID 9115393, 15075335, 15670823, 15845549, 11134016, 23331499]
- PIN1 (Peptidyl-prolyl cis-trans isomerase NIMA-interacting 1) inhibits RAF1 [HINT, HPRD, InnateDB, NCI-PID, REACH, Wang; PMID 15664191, 20179103, 20179161, 12932319, 19933846, 23487407]
- PRKAA2 (5'-AMP-activated protein kinase catalytic subunit alpha-2) acts on RAF1 [PhosphoSite; PMID 10576742, 11971957, 11997508, 12801936, 9091312, 9710607]
- RHEB (GTP-binding protein Rheb) activates RAF1 [CA1, Cui2007, DOMINO, HINT, HPRD, HPRD-phos, Lit-BM-17, PhosphoSite, SPIKE, Wang, iPTMnet, phosphoELM; PMID 9001246, 19222999, 15854902, 16803888, 15150271, 16189514]
- RRAS2 (Ras-related protein R-Ras2) activates RAF1 [BioGRID, HINT, HPRD, InnateDB, KEGG, Lit-BM-17, SPIKE, Wang; PMID 10557073, 10783161, 12620389, 10064593, 11788587, 16189514]
- BAG2 (BAG family molecular chaperone regulator 2) activates RAF1 [CA1, Cui2007, HINT, IntAct, Wang; PMID 12502846, 14978028, 8692945, 37045861, 25036637]
- CDC25A (M-phase inducer phosphatase 1) inhibits RAF1 [BioGRID, DEPOD, DIP, HINT, HPRD, HPRD-phos, SIGNOR, SPIKE; PMID 9230211, 10373531, 7744247, 7644510, 16189514]
- PAK6 (Serine/threonine-protein kinase PAK 6) activates RAF1 [REACH, SIGNOR, Sparser, Wang; PMID 18465753, 19165420, 23162742, 25632266, 32383357]
- PPP2R2A (Serine/threonine-protein phosphatase 2A 55 kDa regulatory subunit B alpha isoform) activates RAF1 [HINT, SIGNOR, SignaLink3, Wang; PMID 16041367, 37045861, 16239230, 15664191, 23331499]
- JAK2 (Tyrosine-protein kinase JAK2) activates RAF1 [HPRD, HPRD-phos, PhosphoPoint, PhosphoSite, Reactome, SIGNOR, Wang, iPTMnet, phosphoELM; PMID 10205168, 11134016, 8876196, 9689060]
- LATS1 (Serine/threonine-protein kinase LATS1) acts on RAF1 [PhosphoSite, REACH, RLIMS-P, Sparser, iPTMnet; PMID 24929361, 25607644, 25953926, 27527217]
- PAK5 (Serine/threonine-protein kinase PAK 5) activates RAF1 [Sparser, Wang; PMID 18465753, 23162742, 25632266, 32383357]
- PRKCB (Protein kinase C beta type) activates RAF1 [HPRD, KEGG-MEDICUS, NCI-PID, PhosphoSite, REACH, SIGNOR, Wang, iPTMnet, phosphoELM; PMID 12917261, 1386920, 22826029, 8288587]
- KSR2 (Kinase suppressor of Ras 2) activates RAF1 [HPRD, InnateDB, SIGNOR, SignaLink3; PMID 12975377, 29433126, 23331499]
- LCK (Tyrosine-protein kinase Lck) activates RAF1 [CA1, Cui2007, HPRD, PhosphoPoint, SPIKE, Wang; PMID 7935389, 8939988, 16189514]
- PDGFRB (Platelet-derived growth factor receptor beta) acts on RAF1 [BioGRID, HPRD, Lit-BM-17, PhosphoPoint, SPIKE; PMID 2475255, 23397142, 16189514]
- PPP5C (Serine/threonine-protein phosphatase 5) inhibits RAF1 [DEPOD, HINT, Kinexus, NCI-PID, Reactome, SIGNOR, Wang; PMID 16892053, 37069154, 15664191]
- STK3 (Serine/threonine-protein kinase 3) acts on RAF1 [DIP, HINT, HPRD, IntAct, PhosphoPoint, RLIMS-P; PMID 24929361, 15618521, 20212043]
- AKT2 (RAC-beta serine/threonine-protein kinase) inhibits RAF1 [REACH, SIGNOR; PMID 20688159, 10576742]
- ARAF (Serine/threonine-protein kinase A-Raf) acts on RAF1 [HINT, Reactome; PMID 20130576, 35271311]
- CNKSR2 (Connector enhancer of kinase suppressor of ras 2) activates RAF1 [SIGNOR, SignaLink3; PMID 14597674, 23331499]
- DMPK (Myotonin-protein kinase) acts on RAF1 [HPRD, PhosphoPoint, SPIKE; PMID 10869570, 16713569]
- FYN (Tyrosine-protein kinase Fyn) acts on RAF1 [HPRD, PhosphoPoint, Reactome, SPIKE; PMID 7517401, 16713569]
- JAK1 (Tyrosine-protein kinase JAK1) acts on RAF1 [BEL-Large-Corpus, HPRD, PhosphoPoint; PMID 9446616, 16170185]
- LTK (Leukocyte tyrosine kinase receptor) activates RAF1 [SignaLink3; PMID 23331499, 8084603]
- MAPK7 (Mitogen-activated protein kinase 7) acts on RAF1 [HPRD, PhosphoPoint, SPIKE; PMID 10531364, 16189514]
- MRAS (Ras-related protein M-Ras) activates RAF1 [DIP, HINT, HPRD, Wang; PMID 20080631, 10498616]
- PBK (Lymphokine-activated killer T-cell-originated protein kinase) acts on RAF1 [HPRD, PhosphoPoint, SPIKE; PMID 12620389, 17145710]
- PKN1 (Serine/threonine-protein kinase N1) activates RAF1 [SIGNOR, iPTMnet; PMID 11733498, 15849194]
- PLK1 (Serine/threonine-protein kinase PLK1) activates RAF1 [REACH, RLIMS-P, SIGNOR, Sparser, iPTMnet; PMID 27003818, 28953239]
- PPP1CA (Serine/threonine-protein phosphatase PP1-alpha catalytic subunit) activates RAF1 [DEPOD, SIGNOR; PMID 7604263, 16630891]
- PPP1CC (Serine/threonine-protein phosphatase PP1-gamma catalytic subunit) acts on RAF1 [DEPOD, HPRD, InnateDB; PMID 7604263, 12374792]
- PRKAA1+PRKAA2+PRKAB1+PRKAB2+PRKAG1+PRKAG2+PRKAG3 complex activates (majority of sources) or inhibits RAF1 [SIGNOR; PMID 11971957, 9091312]
- PRKAG2 (5'-AMP-activated protein kinase subunit gamma-2) acts on RAF1 [SIGNOR; PMID 11971957, 9091312]
- PRKCG (Protein kinase C gamma type) activates RAF1 [HPRD, KEGG-MEDICUS, PhosphoSite, SIGNOR, SPIKE, Wang, iPTMnet, phosphoELM; PMID 8288587, 17053865]
- PRKCZ (Protein kinase C zeta type) inhibits RAF1 [HPRD, PhosphoPoint, SPIKE, Wang; PMID 10620507, 16189514]
- TSC22D3 (TSC22 domain family protein 3) inhibits RAF1 [HPRD, InnateDB, SPIKE, Wang; PMID 12391160, 16189514]
- WDR83 (WD repeat domain-containing protein 83) activates RAF1 [BioGRID, SIGNOR, SignaLink3; PMID 15118098, 23331499]
- ATM (Serine-protein kinase ATM) acts on RAF1 [SPIKE; PMID 17525332]
- CDC37+HSP90AA1 complex activates RAF1 [SPIKE; PMID 15661534]
- CERK (Ceramide kinase) activates RAF1 [CA1, Cui2007, Wang; PMID 7477354]
- ERBIN (Erbin) inhibits RAF1 [HPRD, Wang; PMID 16301319]
- HECTD3 (E3 ubiquitin-protein ligase HECTD3) inhibits RAF1 [SIGNOR; PMID 28636940]
- INSR (Insulin receptor) acts on RAF1 [HPRD, PhosphoPoint; PMID 11409918]
- MAP3K1 (Mitogen-activated protein kinase kinase kinase 1) acts on RAF1 [HPRD, InnateDB, PhosphoPoint; PMID 10969079]
- MAP3K5 (Mitogen-activated protein kinase kinase kinase 5) acts on RAF1 [HINT, HPRD, InnateDB, PhosphoPoint; PMID 11427728]
- PHLPP1 (PH domain leucine-rich repeat-containing protein phosphatase 1) inhibits RAF1 [SIGNOR; PMID 24530606]
- PPP1CB (Serine/threonine-protein phosphatase PP1-beta catalytic subunit) acts on RAF1 [DEPOD; PMID 7604263]
- PPP2CA+PPP2R1A+PPP2R2A complex activates RAF1 [SIGNOR; PMID 16239230]
- PPP2CA+PPP2R1A+PPP2R5D complex activates RAF1 [SIGNOR; PMID 16239230]
- PPP2R5D (Serine/threonine-protein phosphatase 2A 56 kDa regulatory subunit delta isoform) activates RAF1 [SIGNOR; PMID 16239230]
- PRKCD (Protein kinase C delta type) activates RAF1 [HPRD, KEGG, PhosphoPoint, PhosphoSite, Wang, phosphoELM; PMID 11171046]
- PRKCE (Protein kinase C epsilon type) activates RAF1 [HPRD, InnateDB, PhosphoPoint, PhosphoSite, Wang, phosphoELM; PMID 11350735]
- PRKG1 (cGMP-dependent protein kinase 1) activates RAF1 [HPRD, KEGG, PhosphoPoint; PMID 12237340]
- PRMT5 (Protein arginine N-methyltransferase 5) acts on RAF1 [dbPTM; PMID 21917714]
- PTPN1 (Tyrosine-protein phosphatase non-receptor type 1) acts on RAF1 [DEPOD; PMID 7604263]
- SPRY4 (Protein sprouty homolog 4) inhibits RAF1 [BioGRID, HPRD, InnateDB, SIGNOR; PMID 12717443]
- Signalling regulators without a cited paper, each inhibits RAF1: AKT3 [KEGG]; DOK1, GK, INPP5D, PPP2R2B [Wang]
- Signalling regulators without a cited paper, each activates RAF1: ARRB1, HINT1, MTG1, RAC1 [Cui2007, Wang]; FN1, GALK1, IGF1, IGF1R, PPP2R1A [Wang]; MRAS+PPP1CA+SHOC2, MRAS+PPP1CB+SHOC2, MRAS+PPP1CC+SHOC2 [KEGG-MEDICUS]; NCOA1 [KEGG]; PAK4 [KEGG, Wang]
- Signalling regulators without a cited paper, each acts on RAF1: PDK1, PRKX, PRKY [HPRD, PhosphoSite, phosphoELM]
- Signalling regulators without a cited paper, each inhibits (majority of sources) or activates RAF1: TERF2IP [Cui2007, KEGG, Wang]
- AR (Androgen receptor) regulates transcription of RAF1 [HTRIdb; PMID 20610535]
- NR3C1 (Glucocorticoid receptor) induces transcription of RAF1 [ExTRI, NTNU.Curated; PMID 21784148]
- hsa-miR-7-5p targets the mRNA of RAF1 [miRTarBase, miRecords; PMID 19073608, 24603851, 19072608]
- hsa-miR-195-5p targets the mRNA of RAF1 [miRTarBase; PMID 21350001, 23760062]
- hsa-miR-125b targets the mRNA of RAF1 [miRTarBase; PMID 19825990]
- hsa-miR-132 targets the mRNA of RAF1 [miRTarBase; PMID 26452132]
- hsa-miR-16 targets the mRNA of RAF1 [miRTarBase; PMID 23507142]
- hsa-miR-370-3p targets the mRNA of RAF1 [miRTarBase; PMID 31703640]
- hsa-miR-455-3p targets the mRNA of RAF1 [miRTarBase; PMID 33505218]
- hsa-miR-497 targets the mRNA of RAF1 [miRTarBase; PMID 21350001]
- Small molecules without a cited paper, each acts on RAF1: 11167602, 11707110, 148124, 16222096, 216239, 25161177, 36314, 50922675, 60750 [CancerDrugsDB]
- Phosphorylation at Ser29 by MAPK1 [HPRD, KEA, NCI-PID, PhosphoSite, Reactome, SIGNOR, phosphoELM; PMID 15664191, 18691976, 14654779, 19541618, 19933846]
- Phosphorylation at Ser43 by PRKACA [HPRD, KEA, PhosphoSite, SIGNOR, phosphoELM; PMID 11971957, 11997508, 18691976, 15664191, 12801936]; MAPK1 [Reactome, SIGNOR, dbPTM; PMID 15664191, 10801873, 18691976, 8349614]; PRKCA [HPRD, KEA, PhosphoSite, SIGNOR, phosphoELM; PMID 15664191, 7935389]; PRKX [HPRD, PhosphoSite, phosphoELM]; PRKY [HPRD, PhosphoSite, phosphoELM]
- Phosphorylation at Ser233 by PRKACA [HPRD, KEA, PhosphoSite, SIGNOR, phosphoELM; PMID 11997508, 12801936]; PRKCA [SIGNOR; PMID 12551925]
- Dephosphorylation at Ser259 by PPP2R1A [SIGNOR; PMID 16239230]; PPP2R5D [SIGNOR; PMID 16239230]; PPP2CA [SIGNOR; PMID 16239230]; PPP2R2A [SIGNOR; PMID 16239230]; PPP1CA [SIGNOR; PMID 16630891]
- Phosphorylation at Ser259 by AKT1 [HPRD, KEA, NCI-PID, PhosphoSite, REACH, SIGNOR, Sparser, phosphoELM; PMID 10576742, 11971957, 11997508, 18669648, 18691976, 18767875, 20068231, 20230923, 12801936, 17570479, 10576741, 12048182, 16854453, 20688159, 21745501, 31180221]; PRKACA [HPRD, KEA, PhosphoSite, SIGNOR, phosphoELM; PMID 10576742, 11971957, 11997508, 18669648, 18691976, 18767875, 20068231, 20230923, 12801936, 15664191]; PRKAG2 [KEA, PhosphoSite, SIGNOR; PMID 10576742, 11971957, 11997508, 12801936]; PRKAG1 [KEA, PhosphoSite, SIGNOR; PMID 10576742, 11971957, 11997508, 12801936]; PRKAG3 [KEA, PhosphoSite, SIGNOR; PMID 10576742, 11971957, 11997508, 12801936]; PRKAA1 [KEA, PhosphoSite, SIGNOR; PMID 10576742, 11971957, 11997508, 12801936]; PRKAB1 [KEA, PhosphoSite, SIGNOR; PMID 10576742, 11971957, 11997508, 12801936]; PRKAB2 [KEA, PhosphoSite, SIGNOR; PMID 10576742, 11971957, 11997508, 12801936]; PRKAA2 [KEA, PhosphoSite, SIGNOR; PMID 10576742, 11971957, 11997508, 12801936]; LATS1 [PhosphoSite, REACH, RLIMS-P, Sparser; PMID 24929361, 25607644, 25953926, 27527217]; RAF1 [HPRD, PhosphoSite, REACH, phosphoELM; PMID 25953926, 26442853]; PPP2CA [SIGNOR; PMID 16239230]; PPP1CA [SIGNOR; PMID 16630891]; PPP2CB [KEA; PMID 15664191]; PRKX [HPRD, PhosphoSite, phosphoELM]; PRKY [HPRD, PhosphoSite, phosphoELM]; PDK1 [HPRD, PhosphoSite, phosphoELM]
- Phosphorylation at Thr268 by RAF1 [HPRD, KEA, SIGNOR; PMID 8349614]
- Phosphorylation at Thr269 by KSR1 [HPRD, KEA, NCI-PID, PhosphoSite, SIGNOR, phosphoELM; PMID 11134016, 7477354, 16093354, 18775988, 19595761, 1990291, 8180183, 8332195, 8503013, 9665134]; CNKSR1 [KEA; PMID 11134016]
- Phosphorylation at Ser289 by MAPK1 [HPRD, KEA, NCI-PID, PhosphoSite, SIGNOR, dbPTM, phosphoELM; PMID 15664191, 18691976, 14654779, 16407412, 19541618, 19933846, 19690332, 21917714]; MAPK3 [HPRD, KEA, NCI-PID, PhosphoSite, SIGNOR, phosphoELM; PMID 15664191, 14654779, 16407412, 19541618, 19933846]
- Phosphorylation at Ser296 by MAPK1 [HPRD, KEA, NCI-PID, PhosphoSite, Reactome, SIGNOR, phosphoELM; PMID 15664191, 19651622, 20068231, 14654779, 16407412, 19541618, 19933846]; MAPK3 [HPRD, KEA, NCI-PID, PhosphoSite, Reactome, SIGNOR, phosphoELM; PMID 15664191, 14654779, 16407412, 19541618, 19933846]
- Phosphorylation at Ser301 by MAPK1 [HPRD, KEA, NCI-PID, PhosphoSite, Reactome, SIGNOR, dbPTM, phosphoELM; PMID 15664191, 18691976, 20068231, 17081983, 14654779, 16407412, 19541618, 19933846, 19690332, 21917714]; MAPK3 [HPRD, KEA, NCI-PID, PhosphoSite, Reactome, SIGNOR, phosphoELM; PMID 18691976, 14654779, 15664191, 16407412, 19541618, 19933846]
- Dephosphorylation at Ser338 by PHLPP1 [SIGNOR; PMID 24530606]; PPP5C [SIGNOR; PMID 16892053]
- Phosphorylation at Ser338 by PAK1 [HPRD, KEA, NCI-PID, PhosphoNetworks, PhosphoSite, REACH, RLIMS-P, Reactome, SIGNOR, Sparser, dbPTM, phosphoELM; PMID 10205168, 11733498, 12551923, 9234708, 9823899, 10801448, 11376654, 12719581, 15664191, 11897507, 12952546, 12952943, 16129686, 18465753, 18639460, 18775988, 19165420, 19421139, 22096607, 22105362, 23162742, 23506953, 23576562, 24505617, 24529727, 24924700, 25472536, 25725287, 25733387, 25843685, 26257058, 26333361, 28007610, 30197477, 32456244, 32863957, 33093441, 33796531, 15849194, 21917714]; PAK3 [HPRD, KEA, PhosphoSite, REACH, RLIMS-P, Reactome, SIGNOR, Sparser, phosphoELM; PMID 10205168, 11733498, 9234708, 9823899, 10801448, 11376654, 12551923, 12719581, 15664191, 11897507, 14575865, 19465939, 22592532, 28225038]; PAK6 [REACH, SIGNOR, Sparser; PMID 18465753, 19165420, 23162742, 25632266, 32383357]; RAF1 [HPRD, PhosphoSite, REACH, RLIMS-P, Reactome, Sparser, phosphoELM; PMID 11971957, 18775988, 21926268, 26442853]; SRC [HPRD, KEA, PhosphoSite, REACH, Reactome, Sparser, phosphoELM; PMID 17097642, 11376654]; PLK1 [REACH, SIGNOR, Sparser; PMID 27003818, 28953239]; PPP5C [KEA, NCI-PID, Reactome, SIGNOR; PMID 15664191, 16892053]; PKN1 [SIGNOR; PMID 11733498]; PHLPP1 [SIGNOR; PMID 24530606]; MAP2K1 [HPRD, PhosphoSite, SIGNOR, Sparser, phosphoELM; PMID 23360980]; RHEB [HPRD, KEA, PhosphoSite, phosphoELM; PMID 16803888]
- Phosphorylation at Ser339 by PAK1 [HPRD, KEA, PhosphoSite, REACH, SIGNOR, Sparser, dbPTM, phosphoELM; PMID 15664191, 15849194, 9234708, 18639460, 18775988, 24529727, 24924700, 32863957, 33796531]; PLK1 [REACH, RLIMS-P, SIGNOR, Sparser; PMID 27003818, 28953239]; SRC [HPRD, KEA, PhosphoSite, phosphoELM; PMID 17097642]; PKN1 [SIGNOR; PMID 15849194]
- Dephosphorylation at Tyr340 by CDC25A [HPRD; PMID 10373531]
- Phosphorylation at Tyr340 by SRC [HPRD, KEA, PhosphoSite, REACH, RLIMS-P, SIGNOR, dbPTM, phosphoELM; PMID 15710605, 17097642, 10998357, 12551923, 12952943, 29063113, 7692235]; JAK2 [HPRD, KEA, PhosphoSite, SIGNOR, phosphoELM; PMID 11134016, 8876196, 9689060]
- Phosphorylation at Tyr341 by SRC [BEL-Large-Corpus, HPRD, KEA, PhosphoSite, REACH, RLIMS-P, Reactome, SIGNOR, Sparser, dbPTM, phosphoELM; PMID 10205168, 15258589, 17097642, 8876196, 12551923, 16170185, 16630891, 22592532, 25794709, 26251594, 29063113]; JAK2 [HPRD, KEA, PhosphoSite, Reactome, SIGNOR, phosphoELM; PMID 10205168, 8876196]
- Phosphorylation at Ser359 by RAF1 [PhosphoSite]
- Phosphorylation at Ser497 by PRKCA [PhosphoSite, SIGNOR; PMID 12551925, 8288587]; PRKCG [SIGNOR; PMID 8288587]; PRKCB [SIGNOR; PMID 8288587]
- Phosphorylation at Ser499 by PRKCA [HPRD, KEA, PhosphoSite, SIGNOR, phosphoELM; PMID 8321321, 15664191, 93309588, 12551925]; PRKCG [HPRD, PhosphoSite, phosphoELM]; PRKCB [HPRD, PhosphoSite, phosphoELM]; PRKCD [HPRD, PhosphoSite, phosphoELM]; PRKCE [HPRD, PhosphoSite, phosphoELM]
- Methylation at Arg563 by PRMT5 [dbPTM; PMID 21917714]
- Phosphorylation at Ser619 by PRKCA [PhosphoSite, SIGNOR; PMID 12551925]; PRKCG [SIGNOR; PMID 8288587]; PRKCB [SIGNOR; PMID 8288587]
- Phosphorylation at Ser621 by RAF1 [HPRD, KEA, PhosphoSite, RLIMS-P, SIGNOR, phosphoELM; PMID 11971957, 19007248, 19651622, 20068231, 20166139, 9091312, 9710607, 15664191, 18922468, 19595761, 26295714, 27003818, 8816453]; PRKACA [HPRD, KEA, PhosphoSite, SIGNOR, phosphoELM; PMID 11971957, 19007248, 19651622, 20068231, 20166139, 9091312, 9710607, 15664191]; PRKAG2 [HPRD, KEA, PhosphoSite, SIGNOR, phosphoELM; PMID 11971957, 19007248, 19651622, 20068231, 20166139, 9091312, 9710607]; PRKAG1 [HPRD, KEA, PhosphoSite, SIGNOR, phosphoELM; PMID 11971957, 19007248, 19651622, 20068231, 20166139, 9091312, 9710607]; PRKAG3 [HPRD, KEA, PhosphoSite, SIGNOR, phosphoELM; PMID 11971957, 19007248, 19651622, 20068231, 20166139, 9091312, 9710607]; PRKAA1 [HPRD, KEA, PhosphoSite, SIGNOR, phosphoELM; PMID 11971957, 19007248, 19651622, 20068231, 20166139, 9091312, 9710607]; PRKAB1 [HPRD, KEA, PhosphoSite, SIGNOR, phosphoELM; PMID 11971957, 19007248, 19651622, 20068231, 20166139, 9091312, 9710607]; PRKAB2 [HPRD, KEA, PhosphoSite, SIGNOR, phosphoELM; PMID 11971957, 19007248, 19651622, 20068231, 20166139, 9091312, 9710607]; PRKAA2 [HPRD, KEA, PhosphoSite, SIGNOR, phosphoELM; PMID 11971957, 19007248, 19651622, 20068231, 20166139, 9091312, 9710607]; PRKX [HPRD, PhosphoSite, phosphoELM]; PRKY [HPRD, PhosphoSite, phosphoELM]
- Phosphorylation at Ser642 by MAPK1 [HPRD, KEA, NCI-PID, PhosphoSite, Reactome, SIGNOR, dbPTM, phosphoELM; PMID 15664191, 18669648, 18767875, 14654779, 19541618, 19933846]
- Binding partners, no direction known: CDC37 [HINT, IntAct, Lit-BM-17; PMID 16156789, 16611982, 32707033, 33961781, 36055235, 37045861, 37069154, 38431713, 25036637, 17979178, 24189400]; CSNK2B [SPIKE; PMID 15940255]; EGFR [HINT, IntAct, Lit-BM-17; PMID 24658140, 25402006, 31980649, 35512704]; GNB2 [DIP, Lit-BM-17; PMID 7782277]; HSP90AB1 [HINT, IntAct, Lit-BM-17, SPIKE; PMID 16330544, 32707033, 36055235, 36279628, 37045861, 37069154, 22939624, 17979178, 17145710]; RANBP9 [HINT, Lit-BM-17; PMID 16364241, 30795516, 23118896]; STUB1 [HINT, Lit-BM-17; PMID 15215316, 15936278, 19011619, 22350907, 37045861, 25036637]; VDAC1 [BioGRID, HPRD; PMID 12079506]

Intercellular roles and location: intracellular, plasma membrane, receptor
SIGNOR pathways: Adipogenesis; COVID-19 Causal Network; Insulin Signaling; Integrin Signaling; Noonan syndrome; Oxytocin signaling; SARS-CoV MAPK PERTURBATION
NetPath pathways: Advanced glycation end-products (AGE/RAGE); Androgen receptor (AR); B cell receptor (BCR); Brain-derived neurotrophic factor (BDNF); Epidermal growth factor receptor (EGFR); Fibroblast growth factor-1 (FGF1); Follicle-stimulating hormone (FSH); Gastrin; Ghrelin; Inhibitor of differentiation (ID); Interleukin-11 (IL-11); Interleukin-2 (IL-2); Interleukin-3 (IL-3); Interleukin-5 (IL-5); Interleukin-6 (IL-6); Kit Receptor; Leptin; Oncostatin-M (OSM); Prolactin; T Cell Receptor (TCR); Thyroid-stimulating hormone (TSH); Transforming growth factor beta (TGF-beta) receptor; Tumor necrosis factor (TNF) alpha; Wnt
SignaLink pathways: Innate immune pathways; Receptor tyrosine kinase